Organism: Bordetella bronchiseptica (strain ATCC BAA-588 / NCTC 13252 / RB50) (Alcaligenes bronchisepticus)

Sub-pathway: precorrin-2 from uroporphyrinogen III
Step 1 of 1: Siroheme synthase, gene cysG (BB1367), UniProt Q7WMM4, EC 2.1.1.107, 1.3.1.76, 4.99.1.4
  uroporphyrinogen III + 2 S-adenosyl-L-methionine = precorrin-2 + 2 S-adenosyl-L-homocysteine + H(+) [RHEA:32459]
  precorrin-2 + NAD(+) = sirohydrochlorin + NADH + 2 H(+) [RHEA:15613]
  siroheme + 2 H(+) = sirohydrochlorin + Fe(2+) [RHEA:24360]
  Evidence for the pathway: by sequence model

Sub-pathway: sirohydrochlorin from precorrin-2
Step 1 of 1: Siroheme synthase, gene cysG (BB1367), UniProt Q7WMM4, EC 2.1.1.107, 1.3.1.76, 4.99.1.4
  uroporphyrinogen III + 2 S-adenosyl-L-methionine = precorrin-2 + 2 S-adenosyl-L-homocysteine + H(+) [RHEA:32459]
  precorrin-2 + NAD(+) = sirohydrochlorin + NADH + 2 H(+) [RHEA:15613]
  siroheme + 2 H(+) = sirohydrochlorin + Fe(2+) [RHEA:24360]
  Function: Multifunctional enzyme that catalyzes the SAM-dependent methylations of uroporphyrinogen III at position C-2 and C-7 to form precorrin-2 via precorrin-1. Then it catalyzes the NAD-dependent ring dehydrogenation of precorrin-2 to yield sirohydrochlorin. Finally, it catalyzes the ferrochelation of sirohydrochlorin to yield siroheme.
  Evidence for the pathway: by sequence model

Sub-pathway: siroheme from sirohydrochlorin
Step 1 of 1: Siroheme synthase, gene cysG (BB1367), UniProt Q7WMM4, EC 2.1.1.107, 1.3.1.76, 4.99.1.4
  uroporphyrinogen III + 2 S-adenosyl-L-methionine = precorrin-2 + 2 S-adenosyl-L-homocysteine + H(+) [RHEA:32459]
  precorrin-2 + NAD(+) = sirohydrochlorin + NADH + 2 H(+) [RHEA:15613]
  siroheme + 2 H(+) = sirohydrochlorin + Fe(2+) [RHEA:24360]
  Function: Multifunctional enzyme that catalyzes the SAM-dependent methylations of uroporphyrinogen III at position C-2 and C-7 to form precorrin-2 via precorrin-1. Then it catalyzes the NAD-dependent ring dehydrogenation of precorrin-2 to yield sirohydrochlorin. Finally, it catalyzes the ferrochelation of sirohydrochlorin to yield siroheme.
  Evidence for the pathway: by sequence model

Pathway: siroheme biosynthesis (porphyrin-containing compound metabolism) in Bordetella bronchiseptica (strain ATCC BAA-588 / NCTC 13252 / RB50) (Alcaligenes bronchisepticus).
